RMI2: innate immunity interactions
Curated in InnateDB. Organism: Homo sapiens.

RMI2 interacts with POLR2F (transcriptional regulation; RMI2 dna). chromatin immunoprecipitation assay, lymphocyte, Burkitt lymphoma cell line, PMID 23994473